Pathway figure: De novo (2S)-hesperetin biosynthesis pathway in engineered Y
Paper: Identification of two new flavone 4′-O-methyltransferases and their application in de novo biosynthesis of (2S)-hesperetin in Yarrowia lipolytica. Yiyun Wang, et al. Synth Syst Biotechnol. 2025 Sep;10(3). PMC12002713, F1
Candidate Homo sapiens genes, from OCR of the figure and alias matching: MAEA, CYP19A1, POR, PAM, LRIT1, SHCBP1, PHA2A, RPS19BP1, ACLY, TALDO1, LRSAM1, LYST

Caption: De novo (2S)-hesperetin biosynthesis pathway in engineered Y. lipolytica.PPP, pentose phosphate pathway; EMP, Embden-Meyerhof-Parnas pathway; ARO3, 3-deoxy-7-phosphoheptulonate synthase; ARO4, 3-deoxy-7-phosphoheptulonate synthase; ARO1, pentafunctional AROM polypeptide; ARO2, chorismate synthase; ARO7, chorismite mutase; ARO8, AAA transaminase 1; ARO9, AAA transaminase 2; PAL, phenylalanine ammonia-lyase; TAL, tyrosine ammonia lyase; 4CL, 4-coumarate-CoA ligase; CHS, chalcone synthase; CHI, chalcone isomerase; F3H, flavanone 3-hydroxylase; F4′OMT, flavonoid 4′-O-methyltransferase
